RHEA:79803: a ganglioside GD1alpha (d18:1(4E)) + CMP-N-acetyl-beta-neuraminate = a ganglioside GT1aalpha (d18:1(4E)) + CMP + H(+)

Left side:
- a ganglioside GD1alpha (d18:1(4E)) [α-Neu5Ac-(2→3)-β-D-Gal-(1→3)-[α-Neu5Ac-(2→6)]-β-D-GalNAc-(1→4)-β-D-Gal-(1→4)-β-D-Glc-(1↔1')-Cer(2−)]: CHEBI:78569; formula C67H111N4O39R, charge -2; SMILES *C(=O)N[C@@H](CO[C@@H]1O[C@H](CO)[C@@H](O[C@@H]2O[C@H](CO)[C@H](O[C@@H]3O[C@H](CO[C@]4(C(=O)[O-])C[C@H](O)[C@@H](NC(C)=O)[C@H]([C@H](O)[C@H](O)CO)O4)[C@H](O)[C@H](O[C@@H]4O[C@H](CO)[C@H](O)[C@H](O[C@]5(C(=O)[O-])C[C@H](O)[C@@H](NC(C)=O)[C@H]([C@H](O)[C@H](O)CO)O5)[C@H]4O)[C@H]3NC(C)=O)[C@H](O)[C@H]2O)[C@H](O)[C@H]1O)[C@H](O)/C=C/CCCCCCCCCCCCC
- CMP-N-acetyl-beta-neuraminate [CMP-N-acetyl-β-neuraminate(2−)]: CHEBI:57812; formula C20H29N4O16P, charge -2; SMILES CC(=O)N[C@H]1[C@H]([C@H](O)[C@H](O)CO)O[C@](OP(=O)([O-])OC[C@H]2O[C@@H](n3ccc(N)nc3=O)[C@H](O)[C@@H]2O)(C(=O)[O-])C[C@@H]1O
Right side:
- a ganglioside GT1aalpha (d18:1(4E)) [α-Neu5Ac-(2→3)-β-D-Gal-(1→3)-[α-Neu5Ac-(2→6)]-β-D-GalNAc-(1→4)-[α-Neu5Ac-(2→3)]-β-D-Gal-(1→4)-β-D-Glc-(1↔1')-Cer(3−)]: CHEBI:78571; formula C78H127N5O47R, charge -3; SMILES *C(=O)N[C@@H](CO[C@@H]1O[C@H](CO)[C@@H](O[C@@H]2O[C@H](CO)[C@H](O[C@@H]3O[C@H](CO[C@]4(C(=O)[O-])C[C@H](O)[C@@H](NC(C)=O)[C@H]([C@H](O)[C@H](O)CO)O4)[C@H](O)[C@H](O[C@@H]4O[C@H](CO)[C@H](O)[C@H](O[C@]5(C(=O)[O-])C[C@H](O)[C@@H](NC(C)=O)[C@H]([C@H](O)[C@H](O)CO)O5)[C@H]4O)[C@H]3NC(C)=O)[C@H](O[C@]3(C(=O)[O-])C[C@H](O)[C@@H](NC(C)=O)[C@H]([C@H](O)[C@H](O)CO)O3)[C@H]2O)[C@H](O)[C@H]1O)[C@H](O)/C=C/CCCCCCCCCCCCC
- CMP [cytidine 5'-monophosphate(2−)]: CHEBI:60377; formula C9H12N3O8P, charge -2; SMILES Nc1ccn([C@@H]2O[C@H](COP(=O)([O-])[O-])[C@@H](O)[C@H]2O)c(=O)n1
- H(+) [hydron]: CHEBI:15378; formula H, charge 1; SMILES [H+]
Reaction SMILES (left to right): *C(=O)N[C@@H](CO[C@@H]1O[C@H](CO)[C@@H](O[C@@H]2O[C@H](CO)[C@H](O[C@@H]3O[C@H](CO[C@]4(C(=O)[O-])C[C@H](O)[C@@H](NC(C)=O)[C@]([H])([C@H](O)[C@H](O)CO)O4)[C@H](O)[C@H](O[C@@H]4O[C@H](CO)[C@H](O)[C@H](O[C@]5(C(=O)[O-])C[C@H](O)[C@@H](NC(C)=O)[C@]([H])([C@H](O)[C@H](O)CO)O5)[C@H]4O)[C@H]3NC(C)=O)[C@H](O)[C@H]2O)[C@H](O)[C@H]1O)[C@H](O)/C=C/CCCCCCCCCCCCC.[H][C@@]1([C@H](O)[C@H](O)CO)O[C@](OP(=O)([O-])OC[C@H]2O[C@@H](N3C=CC(N)=NC3=O)[C@H](O)[C@@H]2O)(C(=O)[O-])C[C@H](O)[C@H]1NC(C)=O>>*C(=O)N[C@@H](CO[C@@H]1O[C@H](CO)[C@@H](O[C@@H]2O[C@H](CO)[C@H](O[C@@H]3O[C@H](CO[C@]4(C(=O)[O-])C[C@H](O)[C@@H](NC(C)=O)[C@]([H])([C@H](O)[C@H](O)CO)O4)[C@H](O)[C@H](O[C@@H]4O[C@H](CO)[C@H](O)[C@H](O[C@]5(C(=O)[O-])C[C@H](O)[C@@H](NC(C)=O)[C@]([H])([C@H](O)[C@H](O)CO)O5)[C@H]4O)[C@H]3NC(C)=O)[C@H](O[C@]3(C(=O)[O-])C[C@H](O)[C@@H](NC(C)=O)[C@]([H])([C@H](O)[C@H](O)CO)O3)[C@H]2O)[C@H](O)[C@H]1O)[C@H](O)/C=C/CCCCCCCCCCCCC.NC1=NC(=O)N([C@@H]2O[C@H](COP(=O)([O-])[O-])[C@@H](O)[C@H]2O)C=C1.[H+]
Status: preliminary, chemically balanced.
Specific form of: a ganglioside GD1alpha + CMP-N-acetyl-beta-neuraminate = a ganglioside GT1a alpha + CMP + H(+) (RHEA:79195)
